Enzyme: mycolipenoyl-CoA---2-(long-chain-fatty acyl)-trehalose mycolipenoyltransferase
EC 2.3.1.278
Class: Transferases > Acyltransferases > Transferring groups other than aminoacyl groups
Systematic name: mycolipenoyl-CoA:2-(long-chain-fatty acyl)-trehalose 3-mycolipenoyltransferase
Also called: papA3 (gene name)

Reaction:
- a mycolipenoyl-CoA + a 2-(long-chain-fatty acyl)-trehalose = a 2-(long-chain-fatty acyl)-3-mycolipenoyl-trehalose + CoA

Reactions in KEGG:
- Mycolipenoyl-CoA + 2-(Long-chain-fatty acyl)-trehalose <=> 2-(Long-chain-fatty acyl)-3-mycolipenoyl-trehalose + CoA (R12288)

Substrates:
- mycolipenoyl-CoA; 2-(long-chain-fatty acyl)-trehalose

Products:
- 2-(long-chain-fatty acyl)-3-mycolipenoyl-trehalose; CoA

Comment:
- The enzyme, characterized from the bacterium Mycobacterium tuberculosis, participates in the biosynthesis of polyacyltrehalose (PAT), a pentaacylated, trehalose-based glycolipid found in the cell wall of pathogenic strains. The enzyme catalyses two successive activities - it first transfers an acyl (often palmitoyl) group to position 2 (see EC 2.3.1.279, long-chain-acyl-CoA---trehalose acyltransferase), followed by the transfer of a mycolipenyl group to position 3.

Orthologs:
- mycolipenoyl-CoA---2-(long-chain-fatty acyl)-trehalose mycolipenoyltransferase / long-chain-acyl-CoA---trehalose acyltransferase (papA3, K23156)

History:
- EC 2.3.1.278 created 2018

References:
- Hatzios SK et al. PapA3 is an acyltransferase required for polyacyltrehalose biosynthesis in Mycobacterium tuberculosis. J Biol Chem 284:12745-51 (2009) PMID:19276083
